ACAD11 (Homo sapiens): relations recorded in Comparative Toxicogenomics Database

ACAD11 is affected by 17beta-estradiol [PMID 31614463, 32145629]; 2,2',4,4'-Tetrabromodiphenyl ether [PMID 19095052]; 5-aza-2'-deoxycytidine [PMID 23300844]; Bisphenol B [PMID 34186270]; Copper [PMID 24690739]; Gold [PMID 36057382]; Resveratrol [PMID 23557933]; acrolein [PMID 32699268]; aflatoxin B1 [PMID 20106945, 27153756]; all-trans-retinoic acid [PMID 33167477]; alpha-pinene [PMID 32699268]; benzo[a]pyrene [PMID 20106945, 21632981, 22316170, 32234424]; bisphenol A [PMID 31601247]; cadmium atom [PMID 35301059]; chenodeoxycholic acid [PMID 27174168]; cisplatin [PMID 23300844]; cyclosporin A [PMID 19770486, 20106945]; disulfiram [PMID 24690739]; entinostat [PMID 26272509]; ethanol [PMID 29432896]; ivermectin [PMID 32959892]; ozone [PMID 32699268]; p-chloromercuribenzoic acid [PMID 26272509]; panobinostat [PMID 26272509]; perfluorooctanoic acid [PMID 18467677, 23626681, 28511854, 36326898].
ACAD11 is affected by quercetin [PMID 21632981]; quinolin-8-ol [PMID 21632981]; sodium arsenite [PMID 34032870]; thapsigargin [PMID 22378314]; trichostatin A [PMID 24935251, 26272509]; tunicamycin [PMID 22378314]; urethane [PMID 28818685]; valproic acid [PMID 17292431, 24935251, 25979313, 26272509, 28001369, 29154799]; volatile organic compound [PMID 32699268].